lgals9l1 (ZFIN:ZDB-GENE-030131-9543)
Organism: Danio rerio
Type: Gene Ontology causal activity model

Annotated activities:
- lgals9l1 has galactoside binding [sequence similarity: PMID 14693912]